Pathway figure: Synthesis of N‐Heterocycles via Oxidant‐Free Dehydrocyclization of Alcohols Using Heterogeneous Catalysts
Paper: Synthesis of N‐Heterocycles via Oxidant‐Free Dehydrocyclization of Alcohols Using Heterogeneous Catalysts. Kangkang Sun, et al. Angew Chem Int Ed Engl. 2021 Nov 22;60(48):25188-25202. PMC9292538, S2

Caption: a) The reaction of 2‐aminobenzylamine and primary alcohols for the synthesis of quinazolines via the AD process; b) a tentative pathway for this transformation in the presence of Pt/CeO2.
